Equation: (2E,6E,10E)-geranylgeranyl diphosphate = (-)-kolavenyl diphosphate
Left side:
- (2E,6E,10E)-geranylgeranyl diphosphate [2-trans,6-trans,10-trans-geranylgeranyl diphosphate(3−)]: CHEBI:58756; formula C20H33O7P2, charge -3; SMILES CC(C)=CCC/C(C)=C/CC/C(C)=C/CC/C(C)=C/COP(=O)([O-])OP(=O)([O-])[O-]
Right side:
- (-)-kolavenyl diphosphate [(−)-kolavenyl diphosphate(3−)]: CHEBI:138310; formula C20H33O7P2, charge -3; SMILES CC1=CCC[C@@H]2[C@@](C)(CC/C(C)=C/COP(=O)([O-])OP(=O)([O-])[O-])[C@H](C)CC[C@@]12C
Reaction SMILES (left to right): CC(C)=CCC/C(C)=C/CC/C(C)=C/CC/C(C)=C/COP(=O)([O-])OP(=O)([O-])[O-]>>[H][C@]12CCC=C(C)[C@]1(C)CC[C@@H](C)[C@]2(C)CC/C(C)=C/COP(=O)([O-])OP(=O)([O-])[O-]
Status: approved, chemically balanced.

Enzymes curated in Swiss-Prot (4 proteins, 2 organisms):
- Salvia divinorum (Maria pastora) (Diviner's sage): KPS (A0A1S5RW73; physiological direction left-to-right; experimental; PMID:27865008, PMID:28204567)
- Tripterygium wilfordii (Thunder God vine): TPS28 (A0A0M4M0T9; physiological direction left-to-right; experimental; PMID:26749264); TPS14 (A0A0M5L832; physiological direction left-to-right; experimental; PMID:26749264); TPS10 (A0A1C7AAN2; physiological direction left-to-right; experimental; PMID:27801964)

Literature: PMID:28204567, PMID:27801964

Enzyme classification: EC 5.5.1.28, (-)-kolavenyl diphosphate synthase
Cross-references: MetaCyc RXN-18893; KEGG R11869
Rhea entry RHEA:54684.
